Left side:
- 4,5,8-trihydroxycasbene: CHEBI:157602; formula C20H32O3, charge 0; SMILES C/C1=C\CC(O)/C(C)=C/C(O)C(O)/C(C)=C/[C@@H]2[C@H](CC1)C2(C)C
- 2 x NAD(+) [NAD(1−)]: CHEBI:57540; formula C21H26N7O14P2, charge -1; SMILES NC(=O)c1ccc[n+]([C@@H]2O[C@H](COP(=O)([O-])OP(=O)([O-])OC[C@H]3O[C@@H](n4cnc5c(N)ncnc54)[C@H](O)[C@@H]3O)[C@@H](O)[C@H]2O)c1
Right side:
- jolkinol C: CHEBI:156580; formula C20H28O3, charge 0; SMILES C/C1=C\[C@H]2C(=O)[C@@H](C)C[C@]2(O)C(=O)/C(C)=C/[C@@H]2[C@H](CC1)C2(C)C
- 2 x NADH [NADH(2−)]: CHEBI:57945; formula C21H27N7O14P2, charge -2; SMILES NC(=O)C1=CN([C@@H]2O[C@H](COP(=O)([O-])OP(=O)([O-])OC[C@H]3O[C@@H](n4cnc5c(N)ncnc54)[C@H](O)[C@@H]3O)[C@@H](O)[C@H]2O)C=CC1
- 2 x H(+) [hydron]: CHEBI:15378; formula H, charge 1; SMILES [H+]
Reaction SMILES (left to right): [H][C@@]12/C=C(\C)C(O)C(O)/C=C(\C)C(O)C/C=C(\C)CC[C@]1([H])C2(C)C.NC(=O)C1=CC=C[N+]([C@@H]2O[C@H](COP(=O)([O-])OP(=O)([O-])OC[C@H]3O[C@@H](N4C=NC5=C4N=CN=C5N)[C@H](O)[C@@H]3O)[C@@H](O)[C@H]2O)=C1.NC(=O)C1=CC=C[N+]([C@@H]2O[C@H](COP(=O)([O-])OP(=O)([O-])OC[C@H]3O[C@@H](N4C=NC5=C4N=CN=C5N)[C@H](O)[C@@H]3O)[C@@H](O)[C@H]2O)=C1>>[H][C@@]12/C=C(\C)CC[C@]3([H])C(C)(C)[C@]3([H])/C=C(\C)C(=O)[C@@]1(O)C[C@H](C)C2=O.NC(=O)C1=CN([C@@H]2O[C@H](COP(=O)([O-])OP(=O)([O-])OC[C@H]3O[C@@H](N4C=NC5=C4N=CN=C5N)[C@H](O)[C@@H]3O)[C@@H](O)[C@H]2O)C=CC1.NC(=O)C1=CN([C@@H]2O[C@H](COP(=O)([O-])OP(=O)([O-])OC[C@H]3O[C@@H](N4C=NC5=C4N=CN=C5N)[C@H](O)[C@@H]3O)[C@@H](O)[C@H]2O)C=CC1.[H+].[H+]
Status: approved, chemically balanced.

Enzymes curated in Swiss-Prot (1 proteins, 1 organisms):
- Euphorbia lathyris (Caper spurge): ADH1, Short chain aldehyde dehydrogenase 1 (A0A165U5V5; physiological direction left-to-right; experimental; PMID:27506796)

Literature: PMID:27506796

These participants make up RHEA:65600: 4,5,8-trihydroxycasbene + 2 NAD(+) = jolkinol C + 2 NADH + 2 H(+)
